1-(9Z-octadecenoyl)-sn-glycerol + ATP = 1-(9Z-octadecenoyl)-sn-glycero-3-phosphate + ADP + H(+)
Rhea reaction RHEA:41079

Participants:
- 1-(9Z-octadecenoyl)-sn-glycerol [1-oleoyl-sn-glycerol]: CHEBI:75757; formula C21H40O4, charge 0; SMILES CCCCCCCC/C=C\CCCCCCCC(=O)OC[C@@H](O)CO
- ATP [ATP(4−)]: CHEBI:30616; formula C10H12N5O13P3, charge -4; SMILES Nc1ncnc2c1ncn2[C@@H]1O[C@H](COP(=O)([O-])OP(=O)([O-])OP(=O)([O-])[O-])[C@@H](O)[C@H]1O
- 1-(9Z-octadecenoyl)-sn-glycero-3-phosphate [1-oleoyl-sn-glycero-3-phosphate(2−)]: CHEBI:74544; formula C21H39O7P, charge -2; SMILES CCCCCCCC/C=C\CCCCCCCC(=O)OC[C@@H](O)COP(=O)([O-])[O-]
- ADP [ADP(3−)]: CHEBI:456216; formula C10H12N5O10P2, charge -3; SMILES Nc1ncnc2c1ncn2[C@@H]1O[C@H](COP(=O)([O-])OP(=O)([O-])[O-])[C@@H](O)[C@H]1O
- H(+) [hydron]: CHEBI:15378; formula H, charge 1; SMILES [H+]
Reaction SMILES (left to right): CCCCCCCC/C=C\CCCCCCCC(=O)OC[C@@H](O)CO.NC1=NC=NC2=C1N=CN2[C@@H]1O[C@H](COP(=O)([O-])OP(=O)([O-])OP(=O)([O-])[O-])[C@@H](O)[C@H]1O>>CCCCCCCC/C=C\CCCCCCCC(=O)OC[C@@H](O)COP(=O)([O-])[O-].NC1=NC=NC2=C1N=CN2[C@@H]1O[C@H](COP(=O)([O-])OP(=O)([O-])[O-])[C@@H](O)[C@H]1O.[H+]
Status: approved, chemically balanced.
Gene Ontology function: GO:0047620 acylglycerol kinase activity
Specific form of: a 1-acyl-sn-glycerol + ATP = a 1-acyl-sn-glycero-3-phosphate + ADP + H(+) (RHEA:33747)

Enzymes curated in Swiss-Prot (5 proteins, 5 organisms):
- Homo sapiens (Human): AGK, Acylglycerol kinase, mitochondrial (Q53H12; physiological direction left-to-right; experimental; PMID:15939762)
- Mus musculus (Mouse): Agk, Acylglycerol kinase, mitochondrial (Q9ESW4; physiological direction left-to-right; experimental; PMID:15252046)
- Danio rerio (Zebrafish) (Brachydanio rerio): agk, Acylglycerol kinase, mitochondrial (Q7ZW00; physiological direction left-to-right; by similarity)
- Pongo abelii (Sumatran orangutan) (Pongo pygmaeus abelii): AGK, Acylglycerol kinase, mitochondrial (Q5RED7; physiological direction left-to-right; by similarity)
- Xenopus laevis (African clawed frog): agk, Acylglycerol kinase, mitochondrial (Q7ZYJ3; physiological direction left-to-right; by similarity)

Literature: PMID:15939762
